Pathway figure: A potent FKBP38 agonist that ameliorates HFD-induced hyperlipidemia via mTOR/P70S6K/SREBPs pathway
Paper: Discovery of a potent FKBP38 agonist that ameliorates HFD-induced hyperlipidemia via mTOR/P70S6K/SREBPs pathway. Ping-Ting Xiao, et al. Acta Pharm Sin B. 2021 Nov;11(11):3542-3552. PMC8642436, F6
Candidate Homo sapiens genes, from OCR of the figure and alias matching: MTOR, HMGCR, FASN
Candidate Mus musculus genes, from OCR of the figure and alias matching: Mtor, Hmgcr, Acc, Fasn

Caption: Proposed mechanism of HMF-mediated hypolipidemic effect. HMF targets FKBP38 to suppress mTOR/P70S6K/SREBPs pathway, which mediate the de novo synthesis of free fatty acid and cholesterol.
